Desaturation: reactions of human microbiome metabolites

Source: MiMeDB, the Microbial Metabolites Database

Reactions (main precursor => main product):
Episterol => Ferricytochrome c; enzyme: Delta(7)-sterol 5(6)-desaturase ERG3; found in 1 microbe; source PathBank
5,7,24(28)-Ergostatrienol => ergosta-5,7,22,24(28)-tetraen-3beta-ol; enzyme: C-22 sterol desaturase ERG5; found in 1 microbe; source PathBank
15-cis-phytoene => Lycopene; enzyme: Phytoene desaturase (lycopene-forming); found in 3 microbes, among them Pantoea ananatis, Pseudescherichia vulneris, Paracoccus sp. N81106; source RHEA
Hydrogen Ion => Water; enzyme: Plasmanylethanolamine desaturase; found in 1 microbe, among them Myxococcus xanthus; source RHEA
15-cis-phytoene => 9,9',15-tri-cis-zeta-carotene; enzyme: 15-cis-phytoene desaturase; found in 1 microbe, among them Synechococcus elongatus; source RHEA
15-cis-phytoene => all-trans-neurosporene; enzyme: Phytoene desaturase (neurosporene-forming); found in 2 microbes, among them Rhodobacter capsulatus, Rhodobacter sphaeroides; source RHEA
15-cis-phytoene => all-trans-zeta-carotene; enzyme: zeta-carotene-forming phytoene desaturase; found in 1 microbe, among them Myxococcus xanthus; source RHEA
all-trans-zeta-carotene => Lycopene; enzyme: All-trans-zeta-carotene desaturase; found in 1 microbe, among them Myxococcus xanthus; source RHEA
rhodopin => (3E)-3,4-didehydrorhodopin; enzyme: 1-hydroxycarotenoid 3,4-desaturase; found in 5 microbes, among them Nonlabens dokdonensis, Rhodobacter capsulatus, Rhodobacter sphaeroides, Rubrivivax gelatinosus; source RHEA
15-cis-phytoene => all-trans-3,4-didehydrolycopene; enzyme: Phytoene desaturase; found in 3 microbes, among them Neurospora crassa, Cercospora nicotianae, Phycomyces blakesleeanus; source RHEA
Hydrogen Ion => Water; enzyme: Acyl-lipid (8-3)-desaturase; found in 1 microbe, among them Mortierella alpina; source RHEA
Hydrogen Ion => Water; enzyme: Delta 8-(E)-sphingolipid desaturase; found in 5 microbes, among them Komagataella phaffii, Candida albicans, Kluyveromyces lactis, Lachancea kluyveri; source RHEA
Hydrogen Ion => Water; enzyme: Acyl-lipid omega-3 desaturase (cytochrome b5), endoplasmic reticulum; found in 1 microbe, among them Mortierella alpina; source RHEA
Hydrogen Ion => Water; enzyme: Sphingolipid delta(4)-desaturase; found in 3 microbes, among them Komagataella phaffii, Schizosaccharomyces pombe, Candida albicans; source RHEA
Hydrogen Ion => Water; enzyme: Delta(7)-sterol 5(6)-desaturase; found in 7 microbes, among them Candida albicans, Candida glabrata, Eremothecium gossypii, Neurospora crassa, Leptosphaeria maculans, Candida dubliniensis; source RHEA
Hydrogen Ion => Water; enzyme: Delta(7)-sterol 5(6)-desaturase; found in 2 microbes, among them Candida albicans; source RHEA
di-mu-Sulfido-diiron(1+) => di-mu-Sulfido-diiron(2+); enzyme: Dihydrorhizobitoxine desaturase; found in 1 microbe; source RHEA
1-hydroxy-all-trans-1,2-dihydro-neurosporene => demethylspheroidene; enzyme: 1-hydroxycarotenoid 3,4-desaturase; found in 2 microbes, among them Nonlabens dokdonensis; source RHEA